Caption: Summary of the principal microbial biotransformation pathways of major dietary polyphenol classes in the human gut, the corresponding bacterial taxa implicated, and the biological effects of resulting metabolites. Flavonols such as quercetin undergo deglycosylation via β-glucosidase activity, followed by ring fission and dihydroxylation, yielding metabolites including 3,4-dihydroxyphenylacetic acid (anti-inflammatory, improves gut-barrier function and insulin sensitivity [175]), and protocatechuic acid (potent antioxidant, neuroprotective, and hepatoprotective effects [176]). Eubacterium ramulus, Clostridium orbiscindens, and Bacteroides spp. primarily mediate these transformations [177,178]. Flavanones (e.g., naringenin) are subjected to C-ring cleavage via flavanone reductase and dioxygenase, producing 3-(4-hydroxyphenyl)propionic acid (reduces macrophage lipid accumulation and inflammatory cytokine production [179]) and p-hydroxybenzoic acid (antioxidant, cardiometabolic protective effects [82]). Key degraders include E. ramulus, Bacteroides spp., and Clostridium spp. Key degraders include E. ramulus, Bacteroides spp., and Clostridium spp. [180]. Flavanols (catechins such as epicatechin) are metabolized through C-ring fission (catechol dioxygenase) and subsequent dehydroxylation, yielding 3,4-dihydroxyphenyl-γ-valerolactone (activates SIRT1-mediated autophagy, antioxidant, and hepatometabolic benefits [181]) and 3-hydroxyphenylpropionic acid (improves lipid profile, reduces hepatic steatosis [182]). Predominant bacterial taxa are Eggerthella lenta, Flavonifractor plautii, and Bifidobacterium spp. [183]. Flavones (e.g., apigenin) undergo deglycosylation, hydrogenation, and demethylation, producing luteolin (anti-inflammatory via NF-κB, JAK-STAT, Nrf2 modulation; restores epithelial barrier integrity [184]) and various 4-hydroxycinnamic acid derivatives, largely mediated by E. ramulus, Bacteroides distasonis, and C. orbiscindens [185,186]. Anthocyanins (e.g., cyanidin) are processed via deglycosylation (β-glucosidase), ring fission, and dehydroxylation, generating protocatechuic acid (antioxidant, anti-inflammatory [176]) and phloroglucinaldehyde (phloroglucinol derivative with antioxidant and intestinal-modulatory effects [187]), involving Bifidobacterium spp., Lactobacillus spp., and Clostridium spp. [185]. Isoflavones such as daidzein are reduced and dehydroxylated to yield equol (estrogenic ERβ agonist; anti-inflammatory, vasodilatory, and bone-protective [188]) and O-desmethylangolensin. These transformations involve Slackia isoflavoniconvertens, Eggerthella spp., and Adlercreutzia equolifaciens [189]. Lignans (e.g., secoisolariciresinol) undergo demethylation, dehydroxylation, and dehydrogenation, leading to enterodiol and enterolactone (phytoestrogenic activity, anti-proliferative, possible cancer-protective and neuroprotective effects [190,191]), produced by Clostridium saccharogumia, Bacteroides spp., and E. lenta [192]. Phenolic acids of the hydroxycinnamic type (e.g., caffeic acid) are reduced at the double bond and dehydroxylated, forming 3-hydroxyphenylpropionic acid (see above) and phenylpropionic acid, with contributions from Escherichia coli, Bacteroides spp., and Clostridium spp. [193]. Phenolic acids of the hydroxybenzoic type (e.g., gallic acid) are decarboxylated and dehydroxylated to yield pyrogallol and catechol (redox modulators with context-dependent antioxidant/pro-oxidant effects, influencing gut microbial ecology [82]), mainly via Lactobacillus plantarum, Clostridium spp., and Bifidobacterium longum [194]. Finally, stilbenes such as resveratrol are metabolized through hydrogenation and dihydroxylation, producing dihydroresveratrol and lunularin (anti-inflammatory, anti-proliferative, and tissue-retentive metabolites often more bioactive than parent compound [195]), with Slackia spp. as key players [195,196]. ↓ Significant decrease; ↑ Significant increase
Paper: Unlocking Polyphenol Efficacy: The Role of Gut Microbiota in Modulating Bioavailability and Health Effects. Laura Mahdi, et al. Nutrients. 2025 Sep;17(17). PMC12430036, F1
Pathway figure: The principal microbial biotransformation pathways of major dietary polyphenol classes in the human gut, the corresponding bacterial taxa implicated, and the biological effects of resulting metabolites
